4-methyl-3-oxo-hexanoyl-ACP (cpd11496) in ModelSEED biochemistry

formula C18H31N2O9PRS, charge -1, mass 483.0

Synonyms: 4-methyl-3-oxohexanoyl-[ACP]

Formed in:
- Malonyl-acyl-carrierprotein- + 2-methylbutyryl-ACP <=> CO2 + ACP + 4-methyl-3-oxo-hexanoyl-ACP (rxn05359, EC 2.3.1.0)
Consumed in:
- NADPH + H+ + 4-methyl-3-oxo-hexanoyl-ACP <=> NADP + 4-methyl-3-hydroxy-hexanoyl-ACP (rxn05360, EC 1.1.1.0)
- NADPH + H+ + 4-methyl-3-oxo-hexanoyl-ACP <=> NADP + (3R)-hydroxy-4-methylhexanoyl-[ACP] (rxn53829)